Positive regulation of insulin secretion 2 (Mouse)
GO-CAM causal activity model. Organism: Mus musculus.
Gene products: Ffar1, Gna11, Gnaq, Itpr1, Orai1, Plcb1, Stim1, Trpc1

Steps, upstream to downstream:
1. G protein-coupled receptor activity, enabled by Ffar1 [PMID 31664108]
   occurs in: plasma membrane
   part of: phospholipase C-activating G protein-coupled receptor signaling pathway [PMID 31664108]
   small-molecule activator (+): fatty acid [PMID 31664108]
   directly positively regulates (+) step 3 (Gnaq G protein activity) [PMID 20440069]; step 2 (Gna11 G protein activity) [PMID 20440069]
2. G protein activity, enabled by Gna11 [PMID 26628681]
   occurs in: plasma membrane [PMID 9765251]
   part of: phospholipase C-activating G protein-coupled receptor signaling pathway [PMID 20440069]
   directly positively regulates (+) step 4 (Plcb1 phosphatidylinositol-4,5-bisphosphate phospholipase C activity) [PMID 20440069]
3. G protein activity, enabled by Gnaq [PMID 26628681]
   occurs in: plasma membrane [PMID 9765251]
   part of: phospholipase C-activating G protein-coupled receptor signaling pathway [PMID 20440069]
   directly positively regulates (+) step 4 (Plcb1 phosphatidylinositol-4,5-bisphosphate phospholipase C activity) [PMID 20440069]
4. phosphatidylinositol-4,5-bisphosphate phospholipase C activity, enabled by Plcb1 [PMID 9762362]
   part of: phospholipase C-activating G protein-coupled receptor signaling pathway [PMID 31268747]
   provides input for step 5 (Itpr1 inositol 1,4,5-trisphosphate-gated calcium channel activity) [PMID 2554142]
5. inositol 1,4,5-trisphosphate-gated calcium channel activity, enabled by Itpr1 [PMID 2554142]
   ends in: cytosol [PMID 2554142]
   part of: phospholipase C-activating G protein-coupled receptor signaling pathway [PMID 31664108]
   primary input: calcium(2+) [PMID 2554142]
   starts from: endoplasmic reticulum [PMID 2554142]
   directly positively regulates (+) step 6 (Stim1 channel activator activity)
6. channel activator activity, enabled by Stim1 [PMID 18644792, PMID 31664108]
   occurs in: plasma membrane [PMID 18644792]
   part of: phospholipase C-activating G protein-coupled receptor signaling pathway [PMID 30131394, PMID 31664108]
   directly positively regulates (+) step 7 (Orai1 store-operated calcium channel activity) [PMID 30131394]
7. store-operated calcium channel activity, enabled by Orai1 [PMID 18644792, PMID 31664108]
   ends in: cytosol [PMID 18644792]
   occurs in: plasma membrane [PMID 18644792]
   part of: phospholipase C-activating G protein-coupled receptor signaling pathway [PMID 31664108]
   starts from: extracellular region [PMID 26494622]
   directly positively regulates (+) step 8 (Trpc1 store-operated calcium channel activity)
8. store-operated calcium channel activity, enabled by Trpc1 [PMID 26494622]
   ends in: cytosol [PMID 26494622]
   part of: phospholipase C-activating G protein-coupled receptor signaling pathway [PMID 26494622]
   starts from: extracellular region [PMID 26494622]
9. phospholipase C-activating G protein-coupled receptor signaling pathway
   positively regulates (+) insulin secretion